Trac: innate immunity interactions
Curated in InnateDB. Organism: Mus musculus.

Atf2 interacts with Trac (physical association; Trac dna). chromatin immunoprecipitation assay, thymocyte, PMID 19596981
Creb1 interacts with Trac (physical association; Trac dna). chromatin immunoprecipitation assay, thymocyte, PMID 19596981
Crebbp interacts with Trac (physical association; Trac dna). chromatin immunoprecipitation assay, thymocyte, PMID 19596981
Ep300 interacts with Trac (physical association; Trac dna). chromatin immunoprecipitation assay, thymocyte, PMID 19596981
Ets1 interacts with Trac (physical association; Trac dna). chromatin immunoprecipitation assay, thymocyte, PMID 19596981
Fli1 interacts with Trac (physical association; Trac dna). chromatin immunoprecipitation assay, thymocyte, PMID 19596981
Gata3 interacts with Trac (physical association; Trac dna). chromatin immunoprecipitation assay, thymocyte, PMID 19596981
Tcf12 interacts with Trac (physical association; Trac dna). chromatin immunoprecipitation assay, thymocyte, PMID 19596981
Tcf3 interacts with Trac (physical association; Trac dna). chromatin immunoprecipitation assay, thymocyte, PMID 19596981